Reaction: CMP + GQ1b = CMP-N-acetyl-beta-neuraminate + GT1b
Not balanced or not checked.

The same reaction in each source database:
- BiGG: H+ + CMP C9H12N3O8P + GQ1b = CMP-N-acetylneuraminate + GT1b

Names: Beta-galactoside alpha-2,3-sialyltransferase

Source identifiers: BiGG ST8SIA52g_cho
MetaNetX MNXR104583
